MNXR204472: reaction in the MetaNetX namespace

Reaction: (S)-carnitine [side 1] + O-propanoyl-(R)-carnitine [side 2] = (S)-carnitine [side 2] + O-propanoyl-(R)-carnitine [side 1]
Mass and charge balanced. Transport between compartments.
Compounds:
- (S)-carnitine (MNXM1105736; chebi:11060), C7H15NO3, charge 0, SMILES C[N+](C)(C)C[C@@H](O)CC(=O)[O-]
- O-propanoyl-(R)-carnitine (MNXM1105887; chebi:53210), C10H19NO4, charge 0, SMILES CCC(=O)O[C@H](CC(=O)[O-])C[N+](C)(C)C

The same reaction in each source database:
- VMH CRNCAR3tp: L-Carnitine [cytosol] + propionyl-carnitine [peroxisome] => L-Carnitine [peroxisome] + propionyl-carnitine [cytosol]
- VMH r2437: L-Carnitine [mitochondrion] + propionyl-carnitine [cytosol] => L-Carnitine [cytosol] + propionyl-carnitine [mitochondrion]
